# hsa-miR-3936

Organism: Homo sapiens
Source: miRTarBase
Content: experimentally tested microRNA to target interactions; genes are those of the organism named

Weak evidence from HITS-CLIP, PMID 19536157 (1):
- ZCCHC24 (zinc finger CCHC-type containing 24)

Weak evidence from HITS-CLIP, PMID 21572407 (1):
KHDC4

Weak evidence from HITS-CLIP, PMID 23313552 (2):
VBP1, CDC50A

Weak evidence from HITS-CLIP, PMID 23824327 (3):
- GAPDHP44 (glyceraldehyde 3 phosphate dehydrogenase pseudogene 44)
- WWC2 (WW and C2 domain containing 2)
- KANK4 (KN motif and ankyrin repeat domains 4)

Weak evidence from HITS-CLIP, PMID 24906430 (1):
LPP

Weak evidence from HITS-CLIP, PMID 27418678 (1):
- SH3TC2 (SH3 domain and tetratricopeptide repeats 2)

Weak evidence from PAR-CLIP, PMID 20371350 (5):
TMCC1, FRMD5, ZNF678, THRAP3, RHOA

Weak evidence from PAR-CLIP, PMID 21572407 (1):
HOXD13

Weak evidence from PAR-CLIP, PMID 22012620 (4):
- MBNL3 (muscleblind like splicing regulator 3)
- SLCO1B3 (solute carrier organic anion transporter family member 1B3)
- PHOX2A (paired like homeobox 2A)
- BCL11A (BCL11 transcription factor A)

Weak evidence from PAR-CLIP, PMID 22100165 (4):
- ARHGAP29 (Rho GTPase activating protein 29)
- ZFP3 (ZFP3 zinc finger protein)
- SMIM19 (small integral membrane protein 19)
- NIPBL (NIPBL cohesin loading factor)

Weak evidence from PAR-CLIP, PMID 23446348 (7):
CECR2, EVX1, ZNF354B, NONO, ZNF366, GGCX, PPP1R9B

Weak evidence from PAR-CLIP, PMID 23592263 (20):
ANKRD33B AP4E1 ARMH3 BCL3 CDCA3 HDGF IP6K1 LDOC1 MAT2A MYL9 NDUFA2 PCBP1 PPP1R11 SESTD1 SET SLC16A1 UBFD1 UBXN7 VANGL1 ZNF845

Weak evidence from PAR-CLIP, PMID 24398324 (2):
PFN1, MAPK1

Weak evidence from PAR-CLIP, PMID 26701625 (9):
SCD, REPIN1, SMYD5, POLL, GAN, FOSL1, KCNC4, ZBTB7B, KLC2

Weak evidence from PAR-CLIP, PMID 27292025 (3):
COTL1 RNF24 RPL23A
